Pathway figure: Simplified scheme showing limonoid biosynthesis in neem tree being contributed by isoprene units formed through MVA pathways evident from the labeling experiment with 13C glucose
Paper: Tracing the biosynthetic origin of limonoids and their functional groups through stable isotope labeling and inhibition in neem tree (Azadirachta indica) cell suspension. Thiagarayaselvam Aarthy, et al. BMC Plant Biol. 2018;18:230. PMC6186041, Fig. 10

Caption: Simplified scheme showing limonoid biosynthesis in neem tree being contributed by isoprene units formed through MVA pathways evident from the labeling experiment with 13C glucose. C-seco and ring intact limonoid are represented in yellow and green boxes respectively. (Alternate isoprene units of the limonoid skeleton are shown in pink and blue, dotted arrow shown here are the uncharacterized steps in the pathway)
